Pathway: N(7)-methylguanine-tRNA biosynthesis
Organism: Clostridium botulinum (strain Alaska E43 / Type E3)

Class: tRNA modification

Member: tRNA (guanine-N(7)-)-methyltransferase, gene trmB (CLH_0861), UniProt B2V2I8, EC 2.1.1.33
  guanosine(46) in tRNA + S-adenosyl-L-methionine = N(7)-methylguanosine(46) in tRNA + S-adenosyl-L-homocysteine [RHEA:42708]
  Function: Catalyzes the formation of N(7)-methylguanine at position 46 (m7G46) in tRNA.
  Evidence for the pathway: by sequence model
